L-methionine biosynthesis via salvage pathway in Thioalkalivibrio sulfidiphilus (strain HL-EbGR7)

Class: Amino-acid biosynthesis

Sub-pathway: L-methionine from S-methyl-5-thio-alpha-D-ribose 1-phosphate
Step 1 of 6: Methylthioribose-1-phosphate isomerase, gene mtnA (Tgr7_1534), UniProt B8GRR4, EC 5.3.1.23
  5-(methylsulfanyl)-alpha-D-ribose 1-phosphate = 5-(methylsulfanyl)-D-ribulose 1-phosphate [RHEA:19989]
  Function: Catalyzes the interconversion of methylthioribose-1-phosphate (MTR-1-P) into methylthioribulose-1-phosphate (MTRu-1-P).
  Evidence for the pathway: by sequence model
Step 3 of 6: Enolase-phosphatase E1, gene mtnC (Tgr7_2625), UniProt B8GMB3, EC 3.1.3.77
  5-methylsulfanyl-2,3-dioxopentyl phosphate + H2O = 1,2-dihydroxy-5-(methylsulfanyl)pent-1-en-3-one + phosphate [RHEA:21700]
  Cofactors: Mg(2+)
  Evidence for the pathway: by sequence model
Step 4 of 6: Enolase-phosphatase E1, gene mtnC (Tgr7_2625), UniProt B8GMB3, EC 3.1.3.77
  5-methylsulfanyl-2,3-dioxopentyl phosphate + H2O = 1,2-dihydroxy-5-(methylsulfanyl)pent-1-en-3-one + phosphate [RHEA:21700]
  Cofactors: Mg(2+)
  Function: Bifunctional enzyme that catalyzes the enolization of 2,3-diketo-5-methylthiopentyl-1-phosphate (DK-MTP-1-P) into the intermediate 2-hydroxy-3-keto-5-methylthiopentenyl-1-phosphate (HK-MTPenyl-1-P), which is then dephosphorylated to form the acireductone 1,2-dihydroxy-3-keto-5-methylthiopentene (DHK-MTPene).
  Evidence for the pathway: by sequence model
